N4-aminopropylspermidine (cpd31458) in ModelSEED biochemistry

formula C10H29N4, charge 3, mass 206.374; SMILES [NH3+]CCCCN(CCC[NH3+])CCC[NH3+]; InChIKey CAARYRKDWMNHCB-UHFFFAOYSA-Q

Synonyms: N(4)-aminopropylspermidine; N,N-bis(3-ammoniopropyl)butane-1,4-diaminium; N,N-bis(3-azaniumylpropyl)butane-1,4-diaminium

MetaCyc CPD-16925; ChEBI 82770

Formed in:
- Spermidine + S-Adenosylmethioninamine <=> 2 H+ + 5-Methylthioadenosine + N4-aminopropylspermidine (rxn40959)
- 5-Methylthioadenosine + N4-bis(aminopropyl)spermidine => S-Adenosylmethioninamine + N4-aminopropylspermidine (rxn46824)